Organism: Shigella boydii serotype 4 (strain Sb227)

Member: Anaerobic nitric oxide reductase transcription regulator NorR, gene norR (SBO_2809), UniProt Q31X73
  Function: Required for the expression of anaerobic nitric oxide (NO) reductase, acts as a transcriptional activator for at least the norVW operon. Activation also requires sigma-54.
  Evidence for the pathway: by sequence model
Member: Anaerobic nitric oxide reductase flavorubredoxin, gene norV (SBO_2808), UniProt Q31X74
  Cofactors: Fe cation, FMN
  Location: Cytoplasm
  Function: Anaerobic nitric oxide reductase; uses NADH to detoxify nitric oxide (NO), protecting several 4Fe-4S NO-sensitive enzymes. Has at least 2 reductase partners, only one of which (NorW, flavorubredoxin reductase) has been identified. NO probably binds to the di-iron center; electrons enter from the NorW at rubredoxin and are transferred sequentially to the FMN center and the di-iron center. Also able to function as an aerobic oxygen reductase.
  Evidence for the pathway: by sequence model
Member: Nitric oxide reductase FlRd-NAD(+) reductase, gene norW (SBO_2807), UniProt Q31X75, EC 1.18.1.-
  2 reduced [nitric oxide reductase rubredoxin domain] + NAD(+) + H(+) = 2 oxidized [nitric oxide reductase rubredoxin domain] + NADH [RHEA:42960]
  Cofactors: FAD
  Location: Cytoplasm

Pathway: nitric oxide reduction (nitrogen metabolism) in Shigella boydii serotype 4 (strain Sb227).
